Organism: Bacillus anthracis (strain A0248)

Member: D-alanine--D-alanyl carrier protein ligase, gene dltA (BAA_1458), UniProt C3P4I7, EC 6.2.1.54
  holo-[D-alanyl-carrier protein] + D-alanine + ATP = D-alanyl-[D-alanyl-carrier protein] + AMP + diphosphate [RHEA:55132]
  Location: Cytoplasm
  Evidence for the pathway: by sequence model
Member: D-alanyl carrier protein, gene dltC (BAA_1456), UniProt C3P4I5
  Location: Cytoplasm
  Function: Carrier protein involved in the D-alanylation of lipoteichoic acid (LTA). The loading of thioester-linked D-alanine onto DltC is catalyzed by D-alanine--D-alanyl carrier protein ligase DltA. The DltC-carried D-alanyl group is further transferred to cell membrane phosphatidylglycerol (PG) by forming an ester bond, probably catalyzed by DltD. D-alanylation of LTA plays an important role in modulating the properties of the cell wall in Gram-positive bacteria, influencing the net charge of the cell wall.
  Evidence for the pathway: by sequence model

Pathway: lipoteichoic acid biosynthesis (cell wall biogenesis) in Bacillus anthracis (strain A0248).
